Curated chemical-gene interactions, Comparative Toxicogenomics Database
Organism: Homo sapiens

Effects on cell and tissue processes:
- the compound results in increased apoptotic DNA fragmentation, in Liver, Cell Line, Tumor (PMID 16765341)
- the compound affects cell cycle, in Liver, Cell Line, Tumor (PMID 16765341)

Compound: trensox (MeSH C097548)
